Pathway figure: Regulation of Cellular Redox Signaling by Matricellular Proteins in Vascular Biology, Immunology, and Cancer
Paper: Regulation of Cellular Redox Signaling by Matricellular Proteins in Vascular Biology, Immunology, and Cancer. David D. Roberts, et al. Antioxid Redox Signal. 2017 Oct 20;27(12):874-911. PMC5653149, F15
Candidate Homo sapiens genes, from OCR of the figure and alias matching: PSMB10, NOS2, SLCO3A1, APOE, PTGS2, PPIC, TXNIP

Caption: Network analysis of CD47-dependent gene expression in primary lung endothelial cells. A set of redox pathway-related genes () was used to analyze published microarray data comparing WT and Cd47−/− mouse lung endothelial cells (). Extracted data for genes on this list were subjected to Ingenuity pathway analysis. The canonical pathway for production of nitric oxide and reactive oxygen species gave a z-score −1.342 for CD47 dependence (p-value: 1.74 × 10−5). Upregulated genes in CD47-deficient cells are labeled red and downregulated genes are labeled green. In addition to elements of the NO and ROS pathways, this analysis identifies several protein phosphatases as potential transcriptional targets of CD47 signaling, which could also be regulated post-translationally by CD47-dependent ROS and sulfhydration. To see this illustration in color, the reader is referred to the web version of this article at www.liebertpub.com/ars
